ModelSEED biochemistry: compounds

Aridanin (cpd05818): formula C38H60NO8, charge -1, mass 658.0; SMILES CC(=O)N[C@H]1[C@H](O[C@H]2CC[C@]3(C)[C@H]4CC=C5[C@@H]6CC(C)(C)CC[C@]6(C(=O)[O-])CC[C@@]5(C)[C@]4(C)CC[C@H]3C2(C)C)O[C@H](CO)[C@@H](O)[C@@H]1O; InChIKey VRFWJSCLROXBBW-FUHHSGJXSA-M; KEGG C08922
Arvensoside A (cpd05819): formula C48H78O18, charge 0, mass 942.0; SMILES CC1(C)CC[C@]2(C(=O)O[C@@H]3O[C@H](CO)[C@@H](O)[C@H](O)[C@H]3O)CC[C@]3(C)C(=CC[C@@H]4[C@@]5(C)CC[C@H](O[C@@H]6O[C@H](CO)[C@@H](O)[C@H](O[C@@H]7O[C@H](CO)[C@H](O)[C@H](O)[C@H]7O)[C@H]6O)C(C)(C)[C@@H]5CC[C@]43C)[C@@H]2C1; InChIKey MHCDFIFLMYBWIV-PLLMSDPHSA-N; KEGG C08923
Astragaloside III (cpd05820): formula C41H68O14, charge 0, mass 784.0; SMILES CC(C)(O)[C@@H]1CC[C@](C)([C@H]2[C@@H](O)C[C@@]3(C)[C@@H]4C[C@H](O)[C@H]5C(C)(C)[C@@H](O[C@@H]6OC[C@@H](O)[C@H](O)[C@H]6O[C@@H]6O[C@H](CO)[C@@H](O)[C@H](O)[C@H]6O)CC[C@@]56C[C@@]46CC[C@]23C)O1; InChIKey FVFSMBDVZVUETN-BQAOMNQWSA-N; KEGG C08924
Astrasieversianin XVI (cpd05821): formula C47H78O18, charge 0, mass 930.0; SMILES C[C@@H]1O[C@@H](O[C@H]2[C@H](O[C@H]3CC[C@]45C[C@]46CC[C@]4(C)[C@@H]([C@@]7(C)CC[C@@H](C(C)(C)O)O7)[C@@H](O)C[C@@]4(C)[C@@H]6C[C@H](O[C@@H]4O[C@H](CO)[C@@H](O)[C@H](O)[C@H]4O)[C@H]5C3(C)C)OC[C@@H](O)[C@@H]2O)[C@H](O)[C@H](O)[C@H]1O; InChIKey OHYHOQFXLXSVIP-SOMZREBESA-N; KEGG C08925
Avenacin B-2 (cpd05823): formula C54H80O20, charge 0, mass 1048.0; SMILES CC1(C)[C@@H](O[C@@H]2OC[C@H](O[C@@H]3O[C@H](CO)[C@@H](O)[C@H](O)[C@H]3O)[C@H](O)[C@H]2O[C@@H]2O[C@H](CO)[C@@H](O)[C@H](O)[C@H]2O)CC[C@]2(C)[C@H]3C[C@H]4O[C@]45[C@@H]4C[C@@](C)(C=O)[C@@H](OC(=O)c6ccccc6)C[C@]4(C)[C@@H](O)C[C@@]5(C)[C@]3(C)CC[C@@H]12; InChIKey RTMPAEPNXWUCGZ-ITFDNFFVSA-N; KEGG C08927; MetaCyc CPD-16598
Mulberrofuran C (cpd05824): formula C34H28O9, charge 0, mass 580.0; SMILES CC1=C[C@@H](c2c(O)cc(-c3cc4ccc(O)cc4o3)cc2O)[C@@H](C(=O)c2ccc(O)cc2O)[C@H](c2ccc(O)cc2O)C1; InChIKey WTGKDESIYCVAOP-UNTHUGQZSA-N; KEGG C08928
alpha-Pyrufuran (cpd05825): formula C15H14O5, charge 0, mass 274.0; SMILES COc1c(O)c(OC)c2c(oc3ccccc32)c1OC; InChIKey LZNMTWGKSPOPIR-UHFFFAOYSA-N; synonyms 1,3,4-Trimethoxy-2-dibenzofuranol; KEGG C08929
Azukisaponin III (cpd05826): formula C42H64O15, charge -2, mass 808.0; SMILES C[C@@]1(C(=O)[O-])CC[C@]2(C)CC[C@]3(C)C(=CC[C@@H]4[C@@]5(C)CC[C@H](O[C@@H]6O[C@H](C(=O)[O-])[C@@H](O)[C@H](O)[C@H]6O[C@@H]6O[C@H](CO)[C@@H](O)[C@H](O)[C@H]6O)[C@](C)(CO)[C@@H]5CC[C@]43C)[C@@H]2C1; InChIKey FXYSHYMHTAACSV-FTHMGGAWSA-L; KEGG C08930
Barringtogenol C (cpd05827): formula C30H50O5, charge 0, mass 490.0; SMILES CC1(C)C[C@H]2C3=CC[C@@H]4[C@@]5(C)CC[C@H](O)C(C)(C)[C@@H]5CC[C@@]4(C)[C@]3(C)C[C@@H](O)[C@@]2(CO)[C@@H](O)[C@@H]1O; InChIKey AYDKOFQQBHRXEW-AAUPIIFFSA-N; KEGG C08931
Bayogenin 3-O-cellobioside (cpd05828): formula C42H67O15, charge -1, mass 811.0; SMILES CC1(C)CC[C@]2(C(=O)[O-])CC[C@]3(C)C(=CC[C@@H]4[C@@]5(C)C[C@H](O)[C@H](O[C@@H]6O[C@H](CO)[C@@H](O[C@@H]7O[C@H](CO)[C@@H](O)[C@H](O)[C@H]7O)[C@H](O)[C@H]6O)[C@@](C)(CO)[C@@H]5CC[C@]43C)[C@@H]2C1; InChIKey GQPGGSOQFNPVJI-XXRVHFCASA-M; KEGG C08932
Camellidin I (cpd05829): formula C55H85O25, charge -1, mass 1145.0; SMILES CC(=O)O[C@@]12CC(C)(C)CC[C@@H]1C(=O)C[C@]1(C)C2=CC[C@@H]2[C@@]3(C)CC[C@H](O[C@@H]4O[C@H](C(=O)[O-])[C@@H](O[C@@H]5O[C@H](CO)[C@H](O)[C@H](O)[C@H]5O[C@@H]5O[C@H](CO)[C@@H](O)[C@H](O)[C@H]5O)[C@H](O)[C@H]4O[C@@H]4O[C@H](CO)[C@H](O)[C@H](O)[C@H]4O)C(C)(C)[C@@H]3CC[C@]21C; InChIKey TVDLDADJOJWXBX-USVUDFSPSA-M; KEGG C08933
Camellidin II (cpd05830): formula C53H83O24, charge -1, mass 1103.0; SMILES CC1(C)CC[C@@H]2C(=O)C[C@]3(C)C(=CC[C@@H]4[C@@]5(C)CC[C@H](O[C@@H]6O[C@H](C(=O)[O-])[C@@H](O)[C@H](O[C@@H]7O[C@H](CO)[C@H](O)[C@H](O)[C@H]7O[C@@H]7O[C@H](CO)[C@@H](O)[C@H](O)[C@H]7O)[C@H]6O[C@@H]6O[C@H](CO)[C@H](O)[C@H](O)[C@H]6O)C(C)(C)[C@@H]5CC[C@]43C)[C@]2(O)C1; InChIKey IILVEMAGCSQHDC-SDYIUMBZSA-M; KEGG C08934
Cimicifugoside (cpd05831): formula C37H54O11, charge 0, mass 674.0; SMILES CC(=O)O[C@@H]1C[C@@]23C[C@@]24CC[C@H](O[C@@H]2OC[C@@H](O)[C@H](O)[C@H]2O)C(C)(C)[C@@H]4CC=C3[C@]2(C)C[C@@H]3OC4(C[C@@H](C)[C@@H]3[C@@]12C)OC(O)C1(C)OC41; InChIKey XUJMHSCMPCZWOV-UJAIUVFWSA-N; KEGG C08935
Colubrin (cpd05832): formula C48H76O18, charge 0, mass 940.0; SMILES CC(=O)O[C@H]1[C@H](O[C@H]2CC[C@]3(C)[C@H]4CC[C@@H]5[C@@H]6[C@]7(C[C@@]5(CO7)[C@]4(C)CC[C@H]3C2(C)C)O[C@@H](C=C(C)C)C[C@]6(C)O)OC[C@H](O)[C@@H]1O[C@@H]1O[C@H](CO)[C@@H](O)[C@H](O)[C@H]1O[C@@H]1OC[C@@H](O)[C@H](O)[C@H]1O; InChIKey ZIUOAVDHMLNSNY-QGEXMSAISA-N; KEGG C08936
Colubrinoside (cpd05833): formula C50H78O19, charge 0, mass 982.0; SMILES CC(=O)O[C@H]1[C@H](O[C@H]2CC[C@]3(C)[C@H]4CC[C@@H]5[C@@H]6[C@]7(C[C@@]5(CO7)[C@]4(C)CC[C@H]3C2(C)C)O[C@@H](C=C(C)C)C[C@]6(C)O)OC[C@H](O)[C@@H]1O[C@@H]1O[C@H](CO)[C@@H](OC(C)=O)[C@H](O[C@@H]2OC[C@@H](O)[C@H](O)[C@H]2O)[C@H]1O; InChIKey XZQXLJBNWHQGAB-OVVKAUKKSA-N; KEGG C08937, G08475
Cyclamin (cpd05834): formula C58H94O27, charge 0, mass 1222.0; SMILES CC1(C)[C@@H](O[C@@H]2OC[C@H](O[C@@H]3O[C@H](CO)[C@@H](O)[C@H](O[C@@H]4O[C@H](CO)[C@@H](O)[C@H](O)[C@H]4O)[C@H]3O[C@@H]3OC[C@@H](O)[C@H](O)[C@H]3O)[C@H](O)[C@H]2O[C@@H]2O[C@H](CO)[C@@H](O)[C@H](O)[C@H]2O)CC[C@]2(C)[C@H]3CC[C@]45OC[C@@]6(CC[C@](C)(C=O)C[C@H]64)[C@H](O)C[C@@]5(C)[C@]3(C)CC[C@@H]12; InChIKey JPEQATLMKATGAQ-JOONIPAFSA-N; KEGG C08938
Cyclofoetoside B (cpd05835): formula C47H80O18, charge 0, mass 932.0; SMILES C[C@H](CC[C@H](O)C(C)(C)O)C1[C@@H](O[C@@H]2O[C@H](CO[C@@H]3O[C@@H](C)[C@H](O)[C@@H](O)[C@H]3O)[C@@H](O)[C@H](O)[C@H]2O)C[C@@]2(C)[C@@H]3CC[C@H]4[C@@](C)(CO)[C@@H](O[C@@H]5OC[C@H](O)[C@H](O)[C@H]5O)CC[C@@]45C[C@@]35CC[C@]12C; InChIKey JDYWIMCSAUNOHC-OOLFRTMQSA-N; KEGG C08939
Desglucomusennin (cpd05836): formula C45H71O16, charge -1, mass 867.0; SMILES CC1(C)CC[C@]2(C(=O)[O-])[C@H](O)C[C@]3(C)C(=CC[C@@H]4[C@@]5(C)CC[C@H](O[C@@H]6OC[C@H](O)[C@H](O)[C@H]6O[C@@H]6OC[C@H](O)[C@H](O)[C@H]6O[C@@H]6OC[C@H](O)[C@H](O)[C@H]6O)C(C)(C)[C@@H]5CC[C@]43C)[C@@H]2C1; InChIKey TVXISIJXIXGTQS-PNVPXRELSA-M; KEGG C08940
Dianoside A (cpd05837): formula C42H65O15, charge -1, mass 809.0; SMILES CC1(C)CC[C@]2(C(=O)O[C@@H]3O[C@H](CO)[C@@H](O)[C@H](O)[C@H]3O)CC[C@]3(C)C(=CC[C@@H]4[C@@]5(C)CC[C@H](O[C@@H]6O[C@H](CO)[C@@H](O)[C@H](O)[C@H]6O)[C@@](C)(C(=O)[O-])[C@@H]5CC[C@]43C)[C@@H]2C1; InChIKey YYXPXYDYZRXSJH-BEVNDZSHSA-M; KEGG C08941
Echinocystic acid (cpd05838): formula C30H47O4, charge -1, mass 471.0; SMILES CC1(C)CC[C@]2(C(=O)[O-])[C@H](O)C[C@]3(C)C(=CC[C@@H]4[C@@]5(C)CC[C@H](O)C(C)(C)[C@@H]5CC[C@]43C)[C@@H]2C1; InChIKey YKOPWPOFWMYZJZ-PRIAQAIDSA-M; KEGG C08942
Flaccidin B (cpd05839): formula C41H63O12, charge -1, mass 747.0; SMILES CC1(C)CC[C@]2(C(=O)[O-])CC[C@]3(C)C(=CC[C@@H]4[C@@]5(C)CC[C@H](O[C@@H]6OC[C@@H](O)C(=O)[C@H]6O[C@@H]6O[C@H](CO)[C@@H](O)[C@H](O)[C@H]6O)C(C)(C)[C@@H]5CC[C@]43C)[C@@H]2C1; InChIKey OPTUUKHEYUERDZ-BNYPRUPSSA-M; KEGG C08943
Gymnemic acid I (cpd05843): formula C43H65O14, charge -1, mass 805.0; SMILES C/C=C(\C)C(=O)O[C@H]1[C@H](O)[C@]2(COC(C)=O)[C@@H](O)C[C@]3(C)C(=CC[C@@H]4[C@@]5(C)CC[C@H](O[C@@H]6O[C@H](C(=O)[O-])[C@@H](O)[C@H](O)[C@H]6O)[C@@](C)(CO)[C@@H]5CC[C@]43C)[C@@H]2CC1(C)C; InChIKey VEFSVJGWJQPWFS-ZXKKMYOJSA-M; KEGG C08947
beta-Pyrufuran (cpd05844): formula C15H14O5, charge 0, mass 274.0; SMILES COc1c(O)c(OC)c2oc3ccccc3c2c1OC; InChIKey XLCIGBDZQKRLPH-UHFFFAOYSA-N; synonyms 1,2,4-Trimethoxy-3-dibenzofuranol; KEGG C08948
Gypenoside XXV (cpd05845): formula C47H78O18, charge 0, mass 930.0; SMILES CC(C)=CCCC(O)(CO[C@@H]1O[C@H](CO)[C@@H](O)[C@H](O)[C@H]1O)[C@H]1CC[C@]2(C)[C@@H]1CC[C@@H]1[C@@]3(C=O)CC[C@H](O[C@@H]4OC[C@H](O)[C@H](O)[C@H]4O[C@@H]4O[C@H](CO)[C@@H](O)[C@H](O)[C@H]4O)C(C)(C)[C@@H]3CC[C@]12C; InChIKey KHPWSKNLAFECBO-NSMVKXLTSA-N; KEGG C08949
psi-Rhodomyrtoxin (cpd05847): formula C24H27O7, charge -1, mass 428.0; SMILES CCC(C)C(=O)c1c(O)c(C)c([O-])c2c1oc1c(C(=O)CC(C)C)c(O)c(C)c(O)c12; InChIKey VQBYYZVWUPSKDT-UHFFFAOYSA-M; synonyms Pseudorhodomyrtoxin; KEGG C08951
Gypsogenin 3-O-rhamnosylglucuronide (cpd05848): formula C42H62O14, charge -2, mass 790.0; SMILES C[C@@H]1O[C@@H](O[C@@H]2[C@@H](O)[C@H](O[C@H]3CC[C@]4(C)[C@H]5CC=C6[C@@H]7CC(C)(C)CC[C@]7(C(=O)[O-])CC[C@@]6(C)[C@]5(C)CC[C@H]4[C@]3(C)C=O)O[C@H](C(=O)[O-])[C@H]2O)[C@H](O)[C@H](O)[C@H]1O; InChIKey OLFGQBKWRYLUAQ-KHXUXTKLSA-L; KEGG C08952
Cauloside A (cpd05849): formula C35H55O8, charge -1, mass 603.0; SMILES CC1(C)CC[C@]2(C(=O)[O-])CC[C@]3(C)C(=CC[C@@H]4[C@@]5(C)CC[C@H](O[C@@H]6OC[C@H](O)[C@H](O)[C@H]6O)[C@@](C)(CO)[C@@H]5CC[C@]43C)[C@@H]2C1; InChIKey QUBNLZCADIYAFW-RITZIESXSA-M; synonyms Hederagenin 3-O-arabinoside; KEGG C08953
alpha-Hederin (cpd05850): formula C41H65O12, charge -1, mass 749.0; SMILES C[C@@H]1O[C@@H](O[C@H]2[C@H](O[C@H]3CC[C@@]4(C)[C@@H](CC[C@]5(C)[C@@H]4CC=C4[C@@H]6CC(C)(C)CC[C@]6(C(=O)[O-])CC[C@]45C)[C@]3(C)CO)OC[C@H](O)[C@@H]2O)[C@H](O)[C@H](O)[C@H]1O; InChIKey KEOITPILCOILGM-LLJOFIFVSA-M; KEGG C08954
beta-Hederin (cpd05851): formula C41H65O11, charge -1, mass 733.0; SMILES C[C@@H]1O[C@@H](O[C@H]2[C@H](O[C@H]3CC[C@]4(C)[C@H]5CC=C6[C@@H]7CC(C)(C)CC[C@]7(C(=O)[O-])CC[C@@]6(C)[C@]5(C)CC[C@H]4C3(C)C)OC[C@H](O)[C@@H]2O)[C@H](O)[C@H](O)[C@H]1O; InChIKey IBAJNOZMACNWJD-HVUPOBLPSA-M; KEGG C08955
Helianthoside A (cpd05852): formula C53H85O21, charge -1, mass 1057.0; SMILES C[C@@H]1O[C@@H](O[C@@H]2[C@@H](O)[C@H](C)O[C@@H](O[C@H]3[C@H](O)[C@@H](O)[C@H](O[C@H]4CC[C@]5(C)[C@H]6CC=C7[C@@H]8CC(C)(C)CC[C@]8(C(=O)[O-])[C@H](O)C[C@@]7(C)[C@]6(C)CC[C@H]5C4(C)C)O[C@@H]3CO[C@@H]3OC[C@@H](O)[C@H](O)[C@H]3O)[C@@H]2O)[C@H](O)[C@H](O)[C@H]1O; InChIKey GAMQIEGJRMEAEJ-NIJXBJTFSA-M; KEGG C08956
Ilexolide A (cpd05853): formula C35H53O7, charge -1, mass 585.0; SMILES CC1=C2C3=CC[C@@H]4[C@@]5(C)CC[C@H](O[C@@H]6O[C@H](CO)[C@H](O)[C@H]6O)C(C)(C)[C@@H]5CC[C@@]4(C)[C@]3(C)CC[C@@]2(C(=O)[O-])CC[C@@H]1C; InChIKey FHYVXROQJGJCKH-GBYWDZGLSA-M; KEGG C08957
Lemmatoxin (cpd05854): formula C48H77O18, charge -1, mass 941.0; SMILES CC1(C)CC[C@]2(C(=O)[O-])CC[C@]3(C)C(=CC[C@@H]4[C@@]5(C)CC[C@H](O[C@@H]6O[C@H](CO)[C@@H](O[C@@H]7O[C@H](CO)[C@@H](O)[C@H](O)[C@H]7O)[C@H](O[C@@H]7O[C@H](CO)[C@H](O)[C@H](O)[C@H]7O)[C@H]6O)C(C)(C)[C@@H]5CC[C@]43C)[C@@H]2C1; InChIKey TYICKMXQSIBGGU-MFGNEZQYSA-M; KEGG C08958
Medicagenic acid 3-O-triglucoside (cpd05855): formula C48H74O21, charge -2, mass 986.0; SMILES CC1(C)CC[C@]2(C(=O)[O-])CC[C@]3(C)C(=CC[C@@H]4[C@@]5(C)C[C@H](O)[C@H](O[C@@H]6O[C@H](CO)[C@@H](O)[C@H](O[C@@H]7O[C@H](CO[C@@H]8O[C@H](CO)[C@@H](O)[C@H](O)[C@H]8O)[C@@H](O)[C@H](O)[C@H]7O)[C@H]6O)[C@@](C)(C(=O)[O-])[C@@H]5CC[C@]43C)[C@@H]2C1; InChIKey HIZNXZVTIKIPSM-NGVQALMWSA-L; KEGG C08959
Musennin (cpd05856): formula C51H81O21, charge -1, mass 1029.0; SMILES CC1(C)CC[C@]2(C(=O)[O-])[C@H](O)C[C@]3(C)C(=CC[C@@H]4[C@@]5(C)CC[C@H](O[C@@H]6OC[C@H](O)[C@H](O)[C@H]6O[C@@H]6OC[C@H](O)[C@H](O)[C@H]6O[C@@H]6OC[C@H](O)[C@H](O[C@@H]7O[C@H](CO)[C@@H](O)[C@H](O)[C@H]7O)[C@H]6O)C(C)(C)[C@@H]5CC[C@]43C)[C@@H]2C1; InChIKey ZMEIKTTXONUYNX-SWMOGPPLSA-M; KEGG C08960
Notoginsenoside R1 (cpd05857): formula C47H80O18, charge 0, mass 932.0; SMILES CC(C)=CCCC(C)(O[C@@H]1O[C@H](CO)[C@@H](O)[C@H](O)[C@H]1O)[C@H]1CC[C@]2(C)[C@@H]1[C@H](O)C[C@@H]1[C@@]3(C)CC[C@H](O)C(C)(C)[C@@H]3[C@@H](O[C@@H]3O[C@H](CO)[C@@H](O)[C@H](O)[C@H]3O[C@@H]3OC[C@@H](O)[C@H](O)[C@H]3O)C[C@]12C; InChIKey LLPWNQMSUYAGQI-OOSPGMBYSA-N; KEGG C08961
Olaxoside (cpd05858): formula C48H75O18, charge -1, mass 939.0; SMILES C[C@@H]1O[C@@H](O[C@H]2[C@H](O)[C@@H](O)[C@H](O[C@H]3CC[C@]4(C)[C@H]5CC=C6[C@@H]7CC(C)(C)CC[C@]7(C(=O)O[C@@H]7O[C@H](CO)[C@@H](O)[C@H](O)[C@H]7O)CC[C@@]6(C)[C@]5(C)CC[C@H]4C3(C)C)O[C@@H]2C(=O)[O-])[C@H](O)[C@H](O)[C@H]1O; InChIKey FWGUQBCYEUGRPQ-IRWWUQPRSA-M; KEGG C08962
Oleanoglycotoxin-A (cpd05859): formula C48H77O18, charge -1, mass 941.0; SMILES CC1(C)CC[C@]2(C(=O)[O-])CC[C@]3(C)C(=CC[C@@H]4[C@@]5(C)CC[C@H](O[C@@H]6O[C@H](CO)[C@@H](O[C@@H]7O[C@H](CO)[C@@H](O)[C@H](O)[C@H]7O)[C@H](O)[C@H]6O[C@@H]6O[C@H](CO)[C@@H](O)[C@H](O)[C@H]6O)C(C)(C)[C@@H]5CC[C@]43C)[C@@H]2C1; InChIKey IPJFUYXEIWFMMG-ZFZFIKJNSA-M; KEGG C08963